# The MCFD2/LMAN1 Complex Receptor (MLM-CR) Family (TC 9.B.417)

Transporter Classification Database family. Class 9: Incompletely Characterized Transport Systems; subclass 9.B: Putative transport proteins. 7 transport systems.

9.B.417.1.1  The MCFD2/LMAN1 Complex Receptor (MLM-CR) involved in glycoprotein and glycolipid trafficking between the ER and golgi (Satoh et al. 2020). MCFD2 has a C-terminal domain of ~50% of the protein that is distantly related to members of TC family 8.A.82.
Example: Protein receptor of Homo sapiens
Substrates: glycoprotein, glycolipid
Proteins: LMAN1 (P49257) - Protein ERGIC-53 - Homo sapiens (Human) - 2 TMS - Endoplasmic reticulum-Golgi intermediate compartment membrane / Single-pass type I membrane protein; MCFD2 (Q8NI22) - Multiple coagulation factor deficiency protein 2 - Homo sapiens (Human) - Endoplasmic reticulum-Golgi intermediate compartment

9.B.417.1.2  LMAN2 or VIP36 (GP36B, C5orf8) of 356 aas and 2 TMSs, N- and C-terminal. It plays a role as an intracellular lectin in the early secretory pathway and interacts with N-acetyl-D-galactosamine and high-mannose type glycans as well as O-linked glycans. It is involved in the transport and sorting of glycoproteins carrying high mannose-type glycans. LMAN2 expression had a positive link to breast cancer stemness, proliferation, metastasis, and differentiation (Zhang et al. 2022).It also regulates Kv1.2 (TC# 1.A.1.2.10) redox-sensitive gating (Lamothe et al. 2024).
Example: LMAN2 of Homo sapiens
Protein: LMAN2 (Q12907) - Vesicular integral-membrane protein VIP36 - Homo sapiens (Human) - 2 TMS - Endoplasmic reticulum-Golgi intermediate compartment membrane / Single-pass type I membrane protein

9.B.417.1.3  Uncharacterized protein of 453 aas and 2 TMSs, N- and C-terminal.
Example: UP of Pyrenophora teres
Protein: EFQ94923.1 - hypothetical protein PTT_07250 - Pyrenophora teres f. teres 0-1 - 2 TMS

9.B.417.1.4  Legume-like lectin family-domain-containing protein of 395 aas and one C-terminal TMS and possibly one N-terminal TMS as well.
Example: Lectin of Tribonema minus
Protein: KAG5178459.1 - legume-like lectin family-domain-containing protein - Tribonema minus - 1 TMS

9.B.417.1.5  T9SS type B sorting domain-containing protein of 757 aas and 2 TMSs, N- and C-terminal.
Example: T9SS protein of Chryseobacterium scophthalmum
Protein: WP_074230852.1 - T9SS type B sorting domain-containing protein - Chryseobacterium scophthalmum

9.B.417.1.6  Lectin family glycoprotein receptor of 408 aas and 2 TMSs, N- and C-terminal.
Example: Lectin glycoprotein of Schizosaccharomyces japonicus
Protein: XP_002174028.1 - lectin family glycoprotein receptor - Schizosaccharomyces japonicus yFS275 - 2 TMS

9.B.417.1.7  Uncharacterized protein of 469 aas and 2 TMSs, N- and C-terminal.
Example: UP of Cryptosporidium hominis
Protein: OLQ16530.1 - hypothetical protein ChTU502y2012_382g0325 - Cryptosporidium hominis - 2 TMS